# Icrucumab (USAN/INN)
KEGG drug D09926

## Properties
- Formula: C6514H10024N1756O2032S42
- Exact mass: 146704.3296
- Mol weight: 146794.64
- Type: Peptide Monoclonal antibody
- Sequence: (Heavy chain) QAQVVESGGG VVQSGRSLRL SCAASGFAFS SYGMHWVRQA PGKGLEWVAV IWYDGSNKYY ADSVRGRFTI SRDNSENTLY LQMNSLRAED TAVYYCARDH YGSGVHHYFY YGLDVWGQGT TVTVSSASTK GPSVFPLAPS SKSTSGGTAA LGCLVKDYFP EPVTVSWNSG ALTSGVHTFP AVLQSSGLYS LSSVVTVPSS SLGTQTYICN VNHKPSNTKV DKRVEPKSCD KTHTCPPCPA PELLGGPSVF LFPPKPKDTL MISRTPEVTC VVVDVSHEDP EVKFNWYVDG VEVHNAKTKP REEQYNSTYR VVSVLTVLHQ DWLNGKEYKC KVSNKALPAP IEKTISKAKG QPREPQVYTL PPSREEMTKN QVSLTCLVKG FYPSDIAVEW ESNGQPENNY KTTPPVLDSD GSFFLYSKLT VDKSRWQQGN VFSCSVMHEA LHNHYTQKSL SLSPGK (Light chain) EIVLTQSPGT LSLSPGERAT LSCRASQSVS SSYLAWYQQK PGQAPRLLIY GASSRATGIP DRFSGSGSGT DFTLTISRLE PEDFAVYYCQ QYGSSPLTFG GGTKVEIKRT VAAPSVFIFP PSDEQLKSGT ASVVCLLNNF YPREAKVQWK VDNALQSGNS QESVTEQDSK DSTYSLSSTL TLSKADYEKH KVYACEVTHQ GLSSPVTKSF NRGEC (Disulfide bridge: H22-H96, H153-H209, H270-H330, H376-H434, H235-H'235, H238-H'238, L23-L89, L135-L195, H229-L215)

## Efficacy
- Antineoplastic, Angiogenesis inhibitor, Anti-vascular endothelial growth factor receptor-1 antibody

## Targets
- VEGFR1 (FLT1)

## Pathways of the targets
- HIF-1 signaling pathway (hsa04066)
- Focal adhesion (hsa04510)

## Classification
- Target-based classification of drugs > Protein kinases > Receptor tyrosine kinases (RTK) > VEGFR family > VEGFR1 (FLT1)

## Comment
- Treatment of solid tumors

## Cross-references
- CAS: 1024603-92-6
- PubChem: 124490620
